Cell Envelope Biosynthesis in Escherichia coli NA114
Subsystem of iECNA114_1301, a genome-scale metabolic model of Escherichia coli NA114. It holds 134 reactions and 52 genes.
The model file names no subsystems; reactions are grouped by the subsystem or pathway that their identifiers have in BiGG, VMH, KEGG or MetaCyc, so a group may be only a fragment of its pathway.

reaction | equation | compartment | EC | gene rule | PMID
3-oxoacyl-[acyl-carrier-protein] reductase (n-C4:0) | Acetoacetyl-ACP + H+ + NADPH <-> (3R)-3-Hydroxyacyl-[acyl-carrier protein] + NADP+ | cytosol | 1.1.1.100 | fabG [ECNA114_1150] | -
3-hydroxyacyl-[acyl-carrier-protein] dehydratase (n-C4:0) | (3R)-3-Hydroxyacyl-[acyl-carrier protein] -> But-2-enoyl-[acyl-carrier protein] + H2O | cytosol | 4.2.1.58 | fabA [ECNA114_1032] or fabZ [ECNA114_0170] | -
Enoyl-[acyl-carrier-protein] reductase (NADH) (n-C4:0) | But-2-enoyl-[acyl-carrier protein] + H+ + NADH -> Butyryl-ACP (n-C4:0ACP) + NAD+ | cytosol | 2.3.1.- | fabI [ECNA114_1480] | -
3-oxoacyl-[acyl-carrier-protein] synthase (n-C6:0) | Butyryl-ACP (n-C4:0ACP) + H+ + Malonyl-[acyl-carrier protein] -> 3-Oxohexanoyl-[acyl-carrier protein] + Acyl carrier protein + CO2 | cytosol | 2.3.1.86 | fabF [ECNA114_1152] or fabB [ECNA114_2414] | -
3-oxoacyl-[acyl-carrier-protein] reductase (n-C6:0) | 3-Oxohexanoyl-[acyl-carrier protein] + H+ + NADPH <-> (R)-3-Hydroxyhexanoyl-[acyl-carrier protein] + NADP+ | cytosol | 2.3.1.86, 2.3.1.-, 2.3.1.85, 1.1.1.100 | fabG [ECNA114_1150] | -
3-hydroxyacyl-[acyl-carrier-protein] dehydratase (n-C6:0) | (R)-3-Hydroxyhexanoyl-[acyl-carrier protein] -> H2O + Trans-Hex-2-enoyl-[acyl-carrier protein] | cytosol | 2.3.1.85, 4.2.1.58, 2.3.1.86, 4.2.1.59, 2.3.1.- | fabA [ECNA114_1032] or fabZ [ECNA114_0170] | -
Enoyl-[acyl-carrier-protein] reductase (NADH) (n-C6:0) | H+ + NADH + Trans-Hex-2-enoyl-[acyl-carrier protein] -> Hexanoyl-ACP (n-C6:0ACP) + NAD+ | cytosol | 2.3.1.- | fabI [ECNA114_1480] | -
3-oxoacyl-[acyl-carrier-protein] synthase (n-C8:0) | H+ + Hexanoyl-ACP (n-C6:0ACP) + Malonyl-[acyl-carrier protein] -> 3-Oxooctanoyl-[acyl-carrier protein] + Acyl carrier protein + CO2 | cytosol | 2.3.1.86 | fabB [ECNA114_2414] or fabF [ECNA114_1152] | -
3-oxoacyl-[acyl-carrier-protein] reductase (n-C8:0) | 3-Oxooctanoyl-[acyl-carrier protein] + H+ + NADPH <-> (R)-3-Hydroxyoctanoyl-[acyl-carrier protein] + NADP+ | cytosol | 2.3.1.86, 2.3.1.-, 2.3.1.85, 1.1.1.100 | fabG [ECNA114_1150] | -
3-hydroxyacyl-[acyl-carrier-protein] dehydratase (n-C8:0) | (R)-3-Hydroxyoctanoyl-[acyl-carrier protein] -> H2O + Trans-Oct-2-enoyl-[acyl-carrier protein] | cytosol | 2.3.1.85, 4.2.1.58, 2.3.1.86, 4.2.1.61, 4.2.1.59, 2.3.1.- | fabA [ECNA114_1032] or fabZ [ECNA114_0170] | -
Enoyl-[acyl-carrier-protein] reductase (NADH) (n-C8:0) | H+ + NADH + Trans-Oct-2-enoyl-[acyl-carrier protein] -> NAD+ + Octanoyl-ACP (n-C8:0ACP) | cytosol | 2.3.1.- | fabI [ECNA114_1480] | -
3-oxoacyl-[acyl-carrier-protein] synthase (n-C10:0) | H+ + Malonyl-[acyl-carrier protein] + Octanoyl-ACP (n-C8:0ACP) -> 3-Oxodecanoyl-[acyl-carrier protein] + Acyl carrier protein + CO2 | cytosol | 2.3.1.86 | fabB [ECNA114_2414] or fabF [ECNA114_1152] | -
3-oxoacyl-[acyl-carrier-protein] reductase (n-C10:0) | 3-Oxodecanoyl-[acyl-carrier protein] + H+ + NADPH <-> (R)-3-Hydroxydecanoyl-[acyl-carrier protein] + NADP+ | cytosol | 2.3.1.86, 2.3.1.-, 2.3.1.85, 1.1.1.100 | fabG [ECNA114_1150] | -
3-hydroxyacyl-[acyl-carrier-protein] dehydratase (n-C10:0) | (R)-3-Hydroxydecanoyl-[acyl-carrier protein] -> H2O + Trans-Dec-2-enoyl-[acyl-carrier protein] | cytosol | 2.3.1.85, 4.2.1.58, 4.2.1.60, 2.3.1.86, 4.2.1.61, 4.2.1.59, 2.3.1.- | fabA [ECNA114_1032] or fabZ [ECNA114_0170] | -
Enoyl-[acyl-carrier-protein] reductase (NADH) (n-C10:0) | H+ + NADH + Trans-Dec-2-enoyl-[acyl-carrier protein] -> Decanoyl-ACP (n-C10:0ACP) + NAD+ | cytosol | 2.3.1.- | fabI [ECNA114_1480] | -
3-oxoacyl-[acyl-carrier-protein] synthase (n-C12:0) | Decanoyl-ACP (n-C10:0ACP) + H+ + Malonyl-[acyl-carrier protein] -> 3-Oxododecanoyl-[acyl-carrier protein] + Acyl carrier protein + CO2 | cytosol | 2.3.1.86 | fabF [ECNA114_1152] or fabB [ECNA114_2414] | -
3-oxoacyl-[acyl-carrier-protein] reductase (n-C12:0) | 3-Oxododecanoyl-[acyl-carrier protein] + H+ + NADPH <-> (R)-3-Hydroxydodecanoyl-[acyl-carrier protein] + NADP+ | cytosol | 2.3.1.86, 2.3.1.-, 2.3.1.85, 1.1.1.100 | fabG [ECNA114_1150] | -
3-hydroxyacyl-[acyl-carrier-protein] dehydratase (n-C12:0) | (R)-3-Hydroxydodecanoyl-[acyl-carrier protein] -> H2O + Trans-Dodec-2-enoyl-[acyl-carrier protein] | cytosol | 2.3.1.85, 4.2.1.58, 4.2.1.60, 2.3.1.86, 4.2.1.61, 4.2.1.59, 2.3.1.- | fabZ [ECNA114_0170] or fabA [ECNA114_1032] | -
Enoyl-[acyl-carrier-protein] reductase (NADH) (n-C12:0) | H+ + NADH + Trans-Dodec-2-enoyl-[acyl-carrier protein] -> Dodecanoyl-ACP (n-C12:0ACP) + NAD+ | cytosol | 2.3.1.- | fabI [ECNA114_1480] | -
3-oxoacyl-[acyl-carrier-protein] synthase (n-C14:0) | Dodecanoyl-ACP (n-C12:0ACP) + H+ + Malonyl-[acyl-carrier protein] -> 3-Oxotetradecanoyl-[acyl-carrier protein] + Acyl carrier protein + CO2 | cytosol | 2.3.1.86 | fabB [ECNA114_2414] or fabF [ECNA114_1152] | -
3-oxoacyl-[acyl-carrier-protein] reductase (n-C14:0) | 3-Oxotetradecanoyl-[acyl-carrier protein] + H+ + NADPH <-> (R)-3-Hydroxytetradecanoyl-[acyl-carrier protein] + NADP+ | cytosol | 2.3.1.86, 2.3.1.-, 2.3.1.85, 1.1.1.100 | fabG [ECNA114_1150] | -
3-hydroxyacyl-[acyl-carrier-protein] dehydratase (n-C14:0) | (R)-3-Hydroxytetradecanoyl-[acyl-carrier protein] -> H2O + Trans-Tetradec-2-enoyl-[acyl-carrier protein] | cytosol | 2.3.1.85, 2.3.1.86, 4.2.1.61, 4.2.1.59, 2.3.1.- | fabA [ECNA114_1032] or fabZ [ECNA114_0170] | -
Enoyl-[acyl-carrier-protein] reductase (NADH) (n-C14:0) | H+ + NADH + Trans-Tetradec-2-enoyl-[acyl-carrier protein] -> Myristoyl-ACP (n-C14:0ACP) + NAD+ | cytosol | 2.3.1.- | fabI [ECNA114_1480] | -
3-oxoacyl-[acyl-carrier-protein] synthase (n-C16:0) | H+ + Malonyl-[acyl-carrier protein] + Myristoyl-ACP (n-C14:0ACP) -> 3-Oxohexadecanoyl-[acyl-carrier protein] + Acyl carrier protein + CO2 | cytosol | 2.3.1.86 | fabB [ECNA114_2414] or fabF [ECNA114_1152] | -
3-oxoacyl-[acyl-carrier-protein] reductase (n-C16:0) | 3-Oxohexadecanoyl-[acyl-carrier protein] + H+ + NADPH <-> R-3-hydroxypalmitoyl-[acyl-carrier protein] + NADP+ | cytosol | 2.3.1.86, 2.3.1.-, 2.3.1.85, 1.1.1.100 | fabG [ECNA114_1150] | -
3-hydroxyacyl-[acyl-carrier-protein] dehydratase (n-C16:0) | R-3-hydroxypalmitoyl-[acyl-carrier protein] -> H2O + Trans-Hexadec-2-enoyl-[acyl-carrier protein] | cytosol | 2.3.1.85, 2.3.1.86, 4.2.1.61, 4.2.1.59, 2.3.1.- | fabA [ECNA114_1032] or fabZ [ECNA114_0170] | -
Enoyl-[acyl-carrier-protein] reductase (NADH) (n-C16:0) | H+ + NADH + Trans-Hexadec-2-enoyl-[acyl-carrier protein] -> NAD+ + Palmitoyl-ACP (n-C16:0ACP) | cytosol | 1.3.1.9 | fabI [ECNA114_1480] | -
3-oxoacyl-[acyl-carrier-protein] synthase (n-C18:0) | H+ + Malonyl-[acyl-carrier protein] + Palmitoyl-ACP (n-C16:0ACP) -> 3-Oxooctadecanoyl-[acyl-carrier protein] + Acyl carrier protein + CO2 | cytosol | 2.3.1.41 | fabF [ECNA114_1152] or fabB [ECNA114_2414] | -
3-oxoacyl-[acyl-carrier-protein] reductase (n-C18:0) | 3-Oxooctadecanoyl-[acyl-carrier protein] + H+ + NADPH <-> (R)-3-Hydroxyoctadecanoyl-[acyl-carrier protein] + NADP+ | cytosol | 1.1.1.100 | fabG [ECNA114_1150] | -
3-hydroxyacyl-[acyl-carrier-protein] dehydratase (n-C18:0) | (R)-3-Hydroxyoctadecanoyl-[acyl-carrier protein] -> H2O + Trans-octadec-2-enoyl-[acyl-carrier protein] | cytosol | 4.2.1.61, 4.2.1.-, 2.3.1.- | fabA [ECNA114_1032] or fabZ [ECNA114_0170] | -
Enoyl-[acyl-carrier-protein] reductase (NADH) (n-C18:0) | H+ + NADH + Trans-octadec-2-enoyl-[acyl-carrier protein] -> NAD+ + Octadecanoyl-ACP (n-C18:0ACP) | cytosol | 1.3.1.9 | fabI [ECNA114_1480] | -
Enoyl-[acyl-carrier-protein] reductase (NADPH) (n-C18:0) | H+ + NADPH + Trans-octadec-2-enoyl-[acyl-carrier protein] -> NADP+ + Octadecanoyl-ACP (n-C18:0ACP) | cytosol | 1.3.1.10 | fabI [ECNA114_1480] | -
Acyl-[acyl-carrier-protein] synthetase  (n-C18:1) | Acyl carrier protein + ATP + Octadecenoate (n-C18:1) -> AMP + Cis-octadec-11-enoyl-[acyl-carrier protein] (n-C18:1) + Diphosphate | cytosol | - | aas [ECNA114_2896] and acpP [ECNA114_1151] | -
Acyl-[acyl-carrier-protein] synthetase  (n-C18:0) | Acyl carrier protein + ATP + Octadecanoate (n-C18:0) -> AMP + Octadecanoyl-ACP (n-C18:0ACP) + Diphosphate | cytosol | 6.2.1.20 | aas [ECNA114_2896] and acpP [ECNA114_1151] | -
Acyl-[acyl-carrier-protein] synthetase  (n-C12:0) | Acyl carrier protein + ATP + Dodecanoate (n-C12:0) -> AMP + Dodecanoyl-ACP (n-C12:0ACP) + Diphosphate | cytosol | 6.2.1. | aas [ECNA114_2896] and acpP [ECNA114_1151] | -
Fatty-acyl-ACP hydrolase | Dodecanoyl-ACP (n-C12:0ACP) + H2O -> Acyl carrier protein + Dodecanoate (n-C12:0) + H+ | cytosol | 3.1.2.21 | yajB [ECNA114_0381] | -
Acyl-[acyl-carrier-protein] synthetase  (n-C10:0) | Acyl carrier protein + ATP + Decanoate (n-C10:0) -> AMP + Decanoyl-ACP (n-C10:0ACP) + Diphosphate | cytosol | 6.2.1.20 | aas [ECNA114_2896] and acpP [ECNA114_1151] | -
Fatty-acyl-ACP hydrolase | Decanoyl-ACP (n-C10:0ACP) + H2O -> Acyl carrier protein + Decanoate (n-C10:0) + H+ | cytosol | 3.1.2.21 | yajB [ECNA114_0381] | -
Acyl-[acyl-carrier-protein] synthetase  (n-C8:0) | Acyl carrier protein + ATP + Octanoate (n-C8:0) -> AMP + Octanoyl-ACP (n-C8:0ACP) + Diphosphate | cytosol | 6.2.1. | aas [ECNA114_2896] and acpP [ECNA114_1151] | -
Fatty-acyl-ACP hydrolase | H2O + Octanoyl-ACP (n-C8:0ACP) -> Acyl carrier protein + H+ + Octanoate (n-C8:0) | cytosol | 3.1.2.21 | yajB [ECNA114_0381] | -
Acyl-[acyl-carrier-protein] synthetase (n-C14:0) | Acyl carrier protein + ATP + Tetradecanoate (n-C14:0) -> AMP + Myristoyl-ACP (n-C14:0ACP) + Diphosphate | cytosol | 6.2.1.20 | aas [ECNA114_2896] and acpP [ECNA114_1151] | -
Fatty-acyl-ACP hydrolase | H2O + Myristoyl-ACP (n-C14:0ACP) -> Acyl carrier protein + H+ + Tetradecanoate (n-C14:0) | cytosol | 3.1.2.14 | yajB [ECNA114_0381] | -
Acyl-[acyl-carrier-protein] synthetase  (n-C14:1) | Acyl carrier protein + ATP + Tetradecenoate (n-C14:1) -> AMP + Diphosphate + Cis-tetradec-7-enoyl-[acyl-carrier protein] (n-C14:1) | cytosol | 6.2.1.20 | aas [ECNA114_2896] and acpP [ECNA114_1151] | -
3-oxoacyl-[acyl-carrier-protein] synthase (n-C16:1) | H+ + Malonyl-[acyl-carrier protein] + Cis-tetradec-7-enoyl-[acyl-carrier protein] (n-C14:1) -> 3-oxo-cis-palm-9-eoyl-[acyl-carrier protein] + Acyl carrier protein + CO2 | cytosol | 2.3.1.41 | fabB [ECNA114_2414] | -
3-oxoacyl-[acyl-carrier-protein] reductase (n-C16:1) | 3-oxo-cis-palm-9-eoyl-[acyl-carrier protein] + H+ + NADPH -> (R)-3-hydroxy-cis-palm-9-eoyl-[acyl-carrier protein] + NADP+ | cytosol | 1.1.1.100 | fabG [ECNA114_1150] | -
3-hydroxyacyl-[acyl-carrier-protein] dehydratase (n-C16:1) | (R)-3-hydroxy-cis-palm-9-eoyl-[acyl-carrier protein] -> H2O + Trans-3-cis-9-palmitoleoyl-[acyl-carrier protein] | cytosol | 4.2.1.61 | fabZ [ECNA114_0170] or fabA [ECNA114_1032] | -
Enoyl-[acyl-carrier-protein] reductase (NADH) (n-C16:1) | H+ + NADH + Trans-3-cis-9-palmitoleoyl-[acyl-carrier protein] -> Cis-hexadec-9-enoyl-[acyl-carrier protein] (n-C16:1) + NAD+ | cytosol | 1.3.1.9 | fabI [ECNA114_1480] | -
3-oxoacyl-[acyl-carrier-protein] synthase (n-C18:1) | H+ + Cis-hexadec-9-enoyl-[acyl-carrier protein] (n-C16:1) + Malonyl-[acyl-carrier protein] -> 3-oxo-cis-vacc-11-enoyl-[acyl-carrier protein] + Acyl carrier protein + CO2 | cytosol | 2.3.1.179 | fabF [ECNA114_1152] | -
3-oxoacyl-[acyl-carrier-protein] reductase (n-C18:1) | 3-oxo-cis-vacc-11-enoyl-[acyl-carrier protein] + H+ + NADPH -> (R)-3-hydroxy-cis-vacc-11-enoyl-[acyl-carrier protein] + NADP+ | cytosol | 1.1.1.100 | fabG [ECNA114_1150] | -
3-hydroxyacyl-[acyl-carrier-protein] dehydratase (n-C18:1) | (R)-3-hydroxy-cis-vacc-11-enoyl-[acyl-carrier protein] -> H2O + Trans-3-cis-11-vacceoyl-[acyl-carrier protein] | cytosol | 4.2.1.61 | fabA [ECNA114_1032] or fabZ [ECNA114_0170] | -
Enoyl-[acyl-carrier-protein] reductase (NADH) (n-C18:1) | H+ + NADH + Trans-3-cis-11-vacceoyl-[acyl-carrier protein] -> NAD+ + Cis-octadec-11-enoyl-[acyl-carrier protein] (n-C18:1) | cytosol | 1.3.1.9 | fabI [ECNA114_1480] | -
Enoyl-[acyl-carrier-protein] reductase (NADPH) (n-C18:1) | H+ + NADPH + Trans-3-cis-11-vacceoyl-[acyl-carrier protein] -> NADP+ + Cis-octadec-11-enoyl-[acyl-carrier protein] (n-C18:1) | cytosol | 1.3.1.10 | fabI [ECNA114_1480] | -
Acyl-[acyl-carrier-protein] synthetase  (n-C16:0) | Acyl carrier protein + ATP + Hexadecanoate (n-C16:0) -> AMP + Palmitoyl-ACP (n-C16:0ACP) + Diphosphate | cytosol | 6.2.1.20 | aas [ECNA114_2896] and acpP [ECNA114_1151] | -
Fatty-acyl-ACP hydrolase | H2O + Palmitoyl-ACP (n-C16:0ACP) -> Acyl carrier protein + H+ + Hexadecanoate (n-C16:0) | cytosol | 3.1.2.14 | yajB [ECNA114_0381] | -
Acyl-[acyl-carrier-protein] synthetase  (n-C16:1) | Acyl carrier protein + ATP + Hexadecenoate (n-C16:1) -> AMP + Cis-hexadec-9-enoyl-[acyl-carrier protein] (n-C16:1) + Diphosphate | cytosol | - | aas [ECNA114_2896] and acpP [ECNA114_1151] | -
Fatty-acyl-ACP hydrolase | H2O + Cis-hexadec-9-enoyl-[acyl-carrier protein] (n-C16:1) -> Acyl carrier protein + H+ + Hexadecenoate (n-C16:1) | cytosol | 3.1.2.14 | yajB [ECNA114_0381] | -
Enoyl-[acyl-carrier-protein] reductase (NADPH) (n-C16:1) | H+ + NADPH + Trans-3-cis-9-palmitoleoyl-[acyl-carrier protein] -> Cis-hexadec-9-enoyl-[acyl-carrier protein] (n-C16:1) + NADP+ | cytosol | 1.3.1.10 | fabI [ECNA114_1480] | -
Fatty-acyl-ACP hydrolase | H2O + Cis-tetradec-7-enoyl-[acyl-carrier protein] (n-C14:1) -> Acyl carrier protein + H+ + Tetradecenoate (n-C14:1) | cytosol | 3.1.2.14 | yajB [ECNA114_0381] | -
Enoyl-[acyl-carrier-protein] reductase (NADPH) (n-C16:0) | H+ + NADPH + Trans-Hexadec-2-enoyl-[acyl-carrier protein] -> NADP+ + Palmitoyl-ACP (n-C16:0ACP) | cytosol | 1.3.1.10 | fabI [ECNA114_1480] | -
Enoyl-[acyl-carrier-protein] reductase (NADPH) (n-C14:0) | H+ + NADPH + Trans-Tetradec-2-enoyl-[acyl-carrier protein] -> Myristoyl-ACP (n-C14:0ACP) + NADP+ | cytosol | 2.3.1.86 | fabI [ECNA114_1480] | -
Enoyl-[acyl-carrier-protein] reductase (NADPH) (n-C12:0) | H+ + NADPH + Trans-Dodec-2-enoyl-[acyl-carrier protein] -> Dodecanoyl-ACP (n-C12:0ACP) + NADP+ | cytosol | 2.3.1.86 | fabI [ECNA114_1480] | -
Enoyl-[acyl-carrier-protein] reductase (NADPH) (n-C10:0) | H+ + NADPH + Trans-Dec-2-enoyl-[acyl-carrier protein] -> Decanoyl-ACP (n-C10:0ACP) + NADP+ | cytosol | 2.3.1.86 | fabI [ECNA114_1480] | -
Trans-2-decenoyl-ACP isomerase | Trans-Dec-2-enoyl-[acyl-carrier protein] <-> Cis-dec-3-enoyl-[acyl-carrier protein] (n-C10:1) | cytosol | - | fabA [ECNA114_1032] | -
3-oxoacyl-[acyl-carrier-protein] synthase (n-C12:1) | Cis-dec-3-enoyl-[acyl-carrier protein] (n-C10:1) + H+ + Malonyl-[acyl-carrier protein] -> 3-oxo-cis-dodec-5-enoyl-[acyl-carrier protein] + Acyl carrier protein + CO2 | cytosol | 2.3.1.41 | fabB [ECNA114_2414] | -
3-oxoacyl-[acyl-carrier-protein] reductase (n-C12:1) | 3-oxo-cis-dodec-5-enoyl-[acyl-carrier protein] + H+ + NADPH -> (R)-3-hydroxy-cis-dodec-5-enoyl-[acyl-carrier protein] + NADP+ | cytosol | 1.1.1.100 | fabG [ECNA114_1150] | -
3-hydroxyacyl-[acyl-carrier-protein] dehydratase (n-C12:1) | (R)-3-hydroxy-cis-dodec-5-enoyl-[acyl-carrier protein] -> H2O + Trans-3-cis-5-dodecenoyl-[acyl-carrier protein] | cytosol | 4.2.1.61 | fabZ [ECNA114_0170] or fabA [ECNA114_1032] | -
Enoyl-[acyl-carrier-protein] reductase (NADH) (n-C12:1) | H+ + NADH + Trans-3-cis-5-dodecenoyl-[acyl-carrier protein] -> Cis-dodec-5-enoyl-[acyl-carrier protein] (n-C12:1) + NAD+ | cytosol | 1.3.1.9 | fabI [ECNA114_1480] | -
3-oxoacyl-[acyl-carrier-protein] synthase (n-C14:1) | Cis-dodec-5-enoyl-[acyl-carrier protein] (n-C12:1) + H+ + Malonyl-[acyl-carrier protein] -> 3-oxo-cis-myristol-7-eoyl-[acyl-carrier protein] + Acyl carrier protein + CO2 | cytosol | 2.3.1.41 | fabB [ECNA114_2414] | -
3-oxoacyl-[acyl-carrier-protein] reductase (n-C14:1) | 3-oxo-cis-myristol-7-eoyl-[acyl-carrier protein] + H+ + NADPH -> (R)-3-hydroxy-cis-myristol-7-eoyl-[acyl-carrier protein] + NADP+ | cytosol | 1.1.1.100 | fabG [ECNA114_1150] | -
3-hydroxyacyl-[acyl-carrier-protein] dehydratase (n-C14:1) | (R)-3-hydroxy-cis-myristol-7-eoyl-[acyl-carrier protein] -> H2O + Trans-3-cis-7-myristoleoyl-[acyl-carrier protein] | cytosol | 4.2.1.61 | fabA [ECNA114_1032] or fabZ [ECNA114_0170] | -
Enoyl-[acyl-carrier-protein] reductase (NADPH) (n-C14:1) | H+ + NADPH + Trans-3-cis-7-myristoleoyl-[acyl-carrier protein] -> NADP+ + Cis-tetradec-7-enoyl-[acyl-carrier protein] (n-C14:1) | cytosol | 1.3.1.10 | fabI [ECNA114_1480] | -
Enoyl-[acyl-carrier-protein] reductase (NADH) (n-C14:1) | H+ + NADH + Trans-3-cis-7-myristoleoyl-[acyl-carrier protein] -> NAD+ + Cis-tetradec-7-enoyl-[acyl-carrier protein] (n-C14:1) | cytosol | 1.3.1.9 | fabI [ECNA114_1480] | -
Enoyl-[acyl-carrier-protein] reductase (NADPH) (n-C12:1) | H+ + NADPH + Trans-3-cis-5-dodecenoyl-[acyl-carrier protein] -> Cis-dodec-5-enoyl-[acyl-carrier protein] (n-C12:1) + NADP+ | cytosol | 1.3.1.10 | fabI [ECNA114_1480] | -
Enoyl-[acyl-carrier-protein] reductase (NADPH) (n-C8:0) | H+ + NADPH + Trans-Oct-2-enoyl-[acyl-carrier protein] -> NADP+ + Octanoyl-ACP (n-C8:0ACP) | cytosol | 2.3.1.86 | fabI [ECNA114_1480] | -
Enoyl-[acyl-carrier-protein] reductase (NADPH) (n-C6:0) | H+ + NADPH + Trans-Hex-2-enoyl-[acyl-carrier protein] -> Hexanoyl-ACP (n-C6:0ACP) + NADP+ | cytosol | 2.3.1.86 | fabI [ECNA114_1480] | -
Enoyl-[acyl-carrier-protein] reductase (NADPH) (n-C4:0) | But-2-enoyl-[acyl-carrier protein] + H+ + NADPH -> Butyryl-ACP (n-C4:0ACP) + NADP+ | cytosol | 2.3.1.86 | fabI [ECNA114_1480] | -
D-alanine-D-alanine ligase (reversible) | 2 D-Alanine + ATP <-> ADP + D-Alanyl-D-alanine + H+ + Phosphate | cytosol | 6.3.2.4 | ECNA114_0356 or ECNA114_0085 | -
UDP-N-acetylmuramoyl-L-alanyl-D-glutamyl-meso-2,6-diaminopimeloyl-D-alanyl-D-alanine synthetase | D-Alanyl-D-alanine + ATP + UDP-N-acetylmuramoyl-L-alanyl-D-gamma-glutamyl-meso-2,6-diaminopimelate -> ADP + H+ + Phosphate + UDP-N-acetylmuramoyl-L-alanyl-D-glutamyl-meso-2,6-diaminopimeloyl-D-alanyl-D-alanine | cytosol | 6.3.2.10 | murF [ECNA114_0079] | -
Phospho-N-acetylmuramoyl-pentapeptide-transferase (meso-2,6-diaminopimelate) | Undecaprenyl phosphate + UDP-N-acetylmuramoyl-L-alanyl-D-glutamyl-meso-2,6-diaminopimeloyl-D-alanyl-D-alanine -> Undecaprenyl-diphospho-N-acetylmuramoyl-L-alanyl-D-glutamyl-meso-2,6-diaminopimeloyl-D-alanyl-D-alanine + UMP | cytosol | 2.7.8.13 | mraY [ECNA114_0080] | -
UDP-N-acetylglucosamine-N-acetylmuramyl-(pentapeptide)pyrophosphoryl-undecaprenol N-acetylglucosamine transferase | UDP-N-acetyl-D-glucosamine + Undecaprenyl-diphospho-N-acetylmuramoyl-L-alanyl-D-glutamyl-meso-2,6-diaminopimeloyl-D-alanyl-D-alanine -> H+ + Undecaprenyl-diphospho-N-acetylmuramoyl-(N-acetylglucosamine)-L-ala-D-glu-meso-2,6-diaminopimeloyl-D-ala-D-ala + UDP | cytosol | 2.4.1.227 | murG [ECNA114_0083] | -
Ethanolamine ammonia-lyase | Ethanolamine -> Acetaldehyde + Ammonium | cytosol | 4.3.1.7 | eutC [ECNA114_2515] and eutB [ECNA114_2516] | -
Fatty-acid-CoA ligase (decanoate transport via vectoral Co-A coupling) | ATP [cytosol] + CoA [cytosol] + Decanoate (n-C10:0) [periplasm] + H+ [periplasm] -> AMP [cytosol] + Decanoyl-CoA (n-C10:0CoA) [cytosol] + H+ [cytosol] + Diphosphate [cytosol] | several | - | fadD [ECNA114_1851] or ydiD [ECNA114_1748] | -
Fatty-acid-CoA thioesterase (decanoate) | Decanoyl-CoA (n-C10:0CoA) + H2O -> CoA + Decanoate (n-C10:0) + H+ | cytosol | 3.1.2.2 | tesB [ECNA114_0431] | -
Fatty-acid-CoA ligase (dodecanoate transport via vectoral Co-A coupling) | ATP [cytosol] + CoA [cytosol] + Dodecanoate (n-C12:0) [periplasm] + H+ [periplasm] -> AMP [cytosol] + Dodecanoyl-CoA (n-C12:0CoA) [cytosol] + H+ [cytosol] + Diphosphate [cytosol] | several | - | ydiD [ECNA114_1748] or fadD [ECNA114_1851] | -
Fatty-acid-CoA thioesterase (dodecanoate) | Dodecanoyl-CoA (n-C12:0CoA) + H2O -> CoA + Dodecanoate (n-C12:0) + H+ | cytosol | 3.1.2.2 | tesB [ECNA114_0431] | -
Fatty-acid-CoA ligase (tetradecanoate transport via vectoral Co-A coupling) | ATP [cytosol] + CoA [cytosol] + H+ [periplasm] + Tetradecanoate (n-C14:0) [periplasm] -> AMP [cytosol] + H+ [cytosol] + Diphosphate [cytosol] + Tetradecanoyl-CoA (n-C14:0CoA) [cytosol] | several | - | ydiD [ECNA114_1748] or fadD [ECNA114_1851] | -
Fatty-acid-CoA thioesterase (tetradecanoate) | H2O + Tetradecanoyl-CoA (n-C14:0CoA) -> CoA + H+ + Tetradecanoate (n-C14:0) | cytosol | 3.1.2.2 | tesB [ECNA114_0431] | -
Fatty-acid-CoA ligase (tetradecenoate transport via vectoral Co-A coupling) | ATP [cytosol] + CoA [cytosol] + H+ [periplasm] + Tetradecenoate (n-C14:1) [periplasm] -> AMP [cytosol] + H+ [cytosol] + Diphosphate [cytosol] + Tetradecenoyl-CoA (n-C14:1CoA) [cytosol] | several | - | ydiD [ECNA114_1748] or fadD [ECNA114_1851] | -
Fatty-acid-CoA thioesterase (tetradecenoate) | H2O + Tetradecenoyl-CoA (n-C14:1CoA) -> CoA + H+ + Tetradecenoate (n-C14:1) | cytosol | - | tesB [ECNA114_0431] | -
Fatty-acid-CoA ligase (hexadecanoate transport via vectoral Co-A coupling) | ATP [cytosol] + CoA [cytosol] + H+ [periplasm] + Hexadecanoate (n-C16:0) [periplasm] -> AMP [cytosol] + H+ [cytosol] + Palmitoyl-CoA (n-C16:0CoA) [cytosol] + Diphosphate [cytosol] | several | - | ydiD [ECNA114_1748] or fadD [ECNA114_1851] | -
Fatty-acid-CoA thioesterase (hexadecanoate) | H2O + Palmitoyl-CoA (n-C16:0CoA) -> CoA + H+ + Hexadecanoate (n-C16:0) | cytosol | 3.1.2.22, 3.1.2.2 | tesB [ECNA114_0431] | -
Fatty-acid-CoA ligase (hexadecenoate transport via vectoral Co-A coupling) | ATP [cytosol] + CoA [cytosol] + H+ [periplasm] + Hexadecenoate (n-C16:1) [periplasm] -> AMP [cytosol] + H+ [cytosol] + Hexadecenoyl-CoA (n-C16:1CoA) [cytosol] + Diphosphate [cytosol] | several | - | fadD [ECNA114_1851] or ydiD [ECNA114_1748] | -
Fatty-acid-CoA thioesterase (hexadecenoate) | H2O + Hexadecenoyl-CoA (n-C16:1CoA) -> CoA + H+ + Hexadecenoate (n-C16:1) | cytosol | - | tesB [ECNA114_0431] | -
Fatty-acid-CoA ligase (octadecanoate transport via vectoral Co-A coupling) | ATP [cytosol] + CoA [cytosol] + H+ [periplasm] + Octadecanoate (n-C18:0) [periplasm] -> AMP [cytosol] + H+ [cytosol] + Diphosphate [cytosol] + Stearoyl-CoA (n-C18:0CoA) [cytosol] | several | - | ydiD [ECNA114_1748] or fadD [ECNA114_1851] | -
Fatty-acid-CoA thioesterase (octadecanoate) | H2O + Stearoyl-CoA (n-C18:0CoA) -> CoA + H+ + Octadecanoate (n-C18:0) | cytosol | 3.1.2.2 | tesB [ECNA114_0431] | -
Fatty-acid-CoA ligase (octadecenoate transport via vectoral Co-A coupling) | ATP [cytosol] + CoA [cytosol] + H+ [periplasm] + Octadecenoate (n-C18:1) [periplasm] -> AMP [cytosol] + H+ [cytosol] + Octadecenoyl-CoA (n-C18:1CoA) [cytosol] + Diphosphate [cytosol] | several | - | fadD [ECNA114_1851] or ydiD [ECNA114_1748] | -
Fatty-acid-CoA thioesterase (octadecenoate) | H2O + Octadecenoyl-CoA (n-C18:1CoA) -> CoA + H+ + Octadecenoate (n-C18:1) | cytosol | - | tesB [ECNA114_0431] | -
Fatty-acid-CoA ligase (hexanoate transport via vectoral Co-A coupling) | ATP [cytosol] + CoA [cytosol] + H+ [periplasm] + Hexanoate (n-C6:0) [periplasm] -> AMP [cytosol] + H+ [cytosol] + Hexanoyl-CoA (n-C6:0CoA) [cytosol] + Diphosphate [cytosol] | several | - | fadD [ECNA114_1851] or ydiD [ECNA114_1748] | -
Fatty-acid-CoA thioesterase (hexanoate) | H2O + Hexanoyl-CoA (n-C6:0CoA) -> CoA + H+ + Hexanoate (n-C6:0) | cytosol | - | tesB [ECNA114_0431] | -
Fatty-acid-CoA ligase (octanoate transport via vectoral Co-A coupling) | ATP [cytosol] + CoA [cytosol] + H+ [periplasm] + Octanoate (n-C8:0) [periplasm] -> AMP [cytosol] + H+ [cytosol] + Octanoyl-CoA (n-C8:0CoA) [cytosol] + Diphosphate [cytosol] | several | - | fadD [ECNA114_1851] or ydiD [ECNA114_1748] | -
Fatty-acid-CoA thioesterase (octanoate) | H2O + Octanoyl-CoA (n-C8:0CoA) -> CoA + H+ + Octanoate (n-C8:0) | cytosol | - | tesB [ECNA114_0431] | -
Glutamine-fructose-6-phosphate transaminase | D-Fructose 6-phosphate + L-Glutamine -> D-Glucosamine 6-phosphate + L-Glutamate | cytosol | 2.6.1.16 | glmS [ECNA114_3878] | -
Phosphoglucosamine mutase | D-Glucosamine 1-phosphate <-> D-Glucosamine 6-phosphate | cytosol | 5.4.2.10 | glmM [ECNA114_3255] | -
Glutamate racemase | D-Glutamate <-> L-Glutamate | cytosol | 5.1.1.3 | murI [ECNA114_4109] | -
DTDP-4-amino-4,6-dideoxy-D-glucose transaminase | DTDP-4-dehydro-6-deoxy-D-glucose + L-Glutamate -> 2-Oxoglutarate + DTDP-4-amino-4,6-dideoxy-D-galactose | cytosol | 2.6.1.59 | rffA [ECNA114_3929] | -
DTDP-4-amino-4,6-dideoxy-D-glucose acetyltransferase | Acetyl-CoA + DTDP-4-amino-4,6-dideoxy-D-galactose -> CoA + DTDP-4-acetamido-4,6-dideoxy-D-galactose + H+ | cytosol | 2.3.1.210 | rffC [ECNA114_3928] | -
DTDP-N-4-acetamido-4,6-dideoxy-D-galactose transferase | DTDP-4-acetamido-4,6-dideoxy-D-galactose + Undecaprenyl-diphospho-N-acetylglucosamine-N-acetylmannosaminuronate -> DTDP + H+ + Undecaprenyl-diphospho N-acetylglucosamine-N-acetylmannosaminuronate-N-acetamido-4,6-dideoxy-D-galactose | cytosol | 2.4.1.325 | rffT [ECNA114_3931] | -
UTP-glucose-1-phosphate uridylyltransferase (irreversible) | D-Glucose 1-phosphate + H+ + UTP -> Diphosphate + UDPglucose | cytosol | 2.7.7.9, 2.7.7.64 | galU [ECNA114_1406] | -
UDPglucose 6-dehydrogenase | H2O + 2 NAD+ + UDPglucose -> 3 H+ + 2 NADH + UDP-D-glucuronate | cytosol | 1.1.1.22 | ECNA114_0878 | -
Glucosamine-1-phosphate N-acetyltransferase | Acetyl-CoA + D-Glucosamine 1-phosphate -> N-Acetyl-D-glucosamine 1-phosphate + CoA + H+ | cytosol | 2.3.1.4, 2.3.1.157 | glmU [ECNA114_3879] | -
UDP-N-acetylglucosamine diphosphorylase | N-Acetyl-D-glucosamine 1-phosphate + H+ + UTP -> Diphosphate + UDP-N-acetyl-D-glucosamine | cytosol | 2.7.7.23 | glmU [ECNA114_3879] | -
UDP-N-acetylglucosamine:undecaprenylphosphate N-acetylglucosamine -1-phosphate transferase | UDP-N-acetyl-D-glucosamine + Undecaprenyl phosphate -> UMP + Undecaprenyl diphospho N-acetyl-glucosamine | cytosol | - | rfe [ECNA114_3922] | -
UDP-N-acetyl-D-mannosaminuronic acid transferase | UDP-N-acetyl-D-mannosaminouronate + Undecaprenyl diphospho N-acetyl-glucosamine -> H+ + UDP + Undecaprenyl-diphospho-N-acetylglucosamine-N-acetylmannosaminuronate | cytosol | 2.4.1.180 | wecG [ECNA114_3933] | -
UDP-N-acetylglucosamine 2-epimerase | UDP-N-acetyl-D-glucosamine <-> UDP-N-acetyl-D-mannosamine | cytosol | 5.1.3.14 | wecB [ECNA114_3924] | -
UDP-N-acetyl-D-mannosamine oxidoreductase | H2O + 2 NAD+ + UDP-N-acetyl-D-mannosamine -> 3 H+ + 2 NADH + UDP-N-acetyl-D-mannosaminouronate | cytosol | 1.1.1.336 | wecC [ECNA114_3925] | -
UDP-N-acetylglucosamine 1-carboxyvinyltransferase | Phosphoenolpyruvate + UDP-N-acetyl-D-glucosamine -> Phosphate + UDP-N-acetyl-3-O-(1-carboxyvinyl)-D-glucosamine | cytosol | 2.5.1.7 | murA [ECNA114_3268] | -
UDP-N-acetylenolpyruvoylglucosamine reductase | H+ + NADPH + UDP-N-acetyl-3-O-(1-carboxyvinyl)-D-glucosamine -> NADP+ + UDP-N-acetylmuramate | cytosol | 1.3.1.98 | - | -
UDP-N-acetylmuramoyl-L-alanine synthetase | L-Alanine + ATP + UDP-N-acetylmuramate -> ADP + H+ + Phosphate + UDP-N-acetylmuramoyl-L-alanine | cytosol | 6.3.2.8 | murC [ECNA114_0084] | -
UDP-N-acetylmuramoyl-L-alanyl-D-glutamate synthetase | ATP + D-Glutamate + UDP-N-acetylmuramoyl-L-alanine -> ADP + H+ + Phosphate + UDP-N-acetylmuramoyl-L-alanyl-D-glutamate | cytosol | 6.3.2.9 | murD [ECNA114_0081] | -
UDP-N-acetylmuramoyl-L-alanyl-D-glutamyl-meso-2,6-diaminopimelate synthetase | Meso-2,6-Diaminoheptanedioate + ATP + UDP-N-acetylmuramoyl-L-alanyl-D-glutamate -> ADP + H+ + Phosphate + UDP-N-acetylmuramoyl-L-alanyl-D-gamma-glutamyl-meso-2,6-diaminopimelate | cytosol | 6.3.2.13 | murE [ECNA114_0078] | -
Glucose-1-phosphate thymidylyltransferase | DTTP + D-Glucose 1-phosphate + H+ -> DTDPglucose + Diphosphate | cytosol | 2.7.7.24 | rffH2 [ECNA114_2137] or rffH [ECNA114_3927] | -
DTDPglucose 4,6-dehydratase | DTDPglucose -> DTDP-4-dehydro-6-deoxy-D-glucose + H2O | cytosol | 4.2.1.46 | rffG1 [ECNA114_3926] or rffG [ECNA114_2139] | -
DTDP-4-dehydrorhamnose 3,5-epimerase | DTDP-4-dehydro-6-deoxy-D-glucose -> DTDP-4-dehydro-6-deoxy-L-mannose | cytosol | 5.1.3.13 | ECNA114_2136 | -
DTDP-4-dehydrorhamnose reductase | DTDP-4-dehydro-6-deoxy-L-mannose + H+ + NADPH -> DTDP-L-rhamnose + NADP+ | cytosol | 1.1.1.133 | ECNA114_2138 | -
Myo-inositol 1-phosphatase | H2O + 1D-myo-Inositol 1-phosphate -> Myo-Inositol + Phosphate | cytosol | 3.1.3.25 | suhB [ECNA114_2612] | -
Undecaprenyl-diphosphatase | H2O + Undecaprenyl diphosphate -> H+ + Phosphate + Undecaprenyl phosphate | cytosol | - | ybjG [ECNA114_0783] or pgpB [ECNA114_1469] or bacA [ECNA114_3150] | -
Undecaprenyl phosphate 4-amino-4-deoxy L-arabinose synthase | Undecaprenyl phosphate + Uridine 5''-diphospho-{beta}-4-deoxy-4-amino-L-arabinose -> Undecaprenyl phosphate-4-amino-4-deoxy-L-arabinose + UDP | cytosol | - | yfbF [ECNA114_2347] | -
Undecaprenyl-diphosphatase (periplasm) | H2O + Undecaprenyl diphosphate -> H+ + Phosphate + Undecaprenyl phosphate | periplasm | - | pgpB [ECNA114_1469] or bacA [ECNA114_3150] or ybjG [ECNA114_0783] | -
GDP-mannose mannosyl hydrolase | GDP-D-mannose + H2O -> GDP + H+ + D-Mannose | cytosol | - | wcaH [ECNA114_2149] | -
GDP-mannose phyrophosphatase | GDP-D-mannose + H2O -> GMP + 2 H+ + D-Mannose 1-phosphate | cytosol | 3.6.1.-, 3.6.1.21 | yffH [ECNA114_2533] | -
Mannose-1-phosphate guanylyltransferase (GDP) | GDP + H+ + D-Mannose 1-phosphate -> GDP-D-mannose + Phosphate | cytosol | 2.7.7.22 | cpsB [ECNA114_2147] | -
GDP-D-mannose dehydratase | GDP-D-mannose -> GDP-4-dehydro-6-deoxy-D-mannose + H2O | cytosol | 4.2.1.47 | gmd [ECNA114_2151] | -
GDP-4-dehydro-6-deoxy-D-mannose epimerase | GDP-4-dehydro-6-deoxy-D-mannose -> GDP-4-oxo-L-fucose | cytosol | 5 | wcaG [ECNA114_2150] | -
GDP-4-oxo-L-fucose reductase | GDP-4-oxo-L-fucose + H+ + NADPH -> GDP-L-fucose + NADP+ | cytosol | 1.1.1.271 | wcaG [ECNA114_2150] | -

Genes: fabA, fabZ, aas, acpP, rffT, fabG, fabB, fabF, rfe, wecG, ECNA114_0356, ECNA114_0085, fabI, eutC, eutB, yajB, tesB, fadD, ydiD, wcaH, yffH, glmS, galU, wcaG, murI, glmU, rffH2, rffH, gmd, cpsB, suhB, mraY, glmM, rffC, rffA, ECNA114_2138, rffG1, rffG, murE, wecC, wecB, murA, murG, murD, murC, ybjG, pgpB, bacA, murF, ECNA114_0878, yfbF, ECNA114_2136